GNL3LP1 (Homo sapiens): relations recorded in Comparative Toxicogenomics Database
This database curates links between chemicals and genes. Its gene-to-gene pairs are inferred by rule, often only because both genes are linked to the same chemical, so the cited papers may not show a direct effect.

GNL3LP1 has its expression controlled by NOG [PMID 27188386].
GNL3LP1 is affected by S-(1,2-dichlorovinyl)-L-cysteine [PMID 35811015]; disodium selenite [PMID 18175754]; dorsomorphin [PMID 27188386]; lipopolysaccharide [PMID 35811015]; phenylmercury acetate [PMID 26272509, 27188386]; valproic acid [PMID 23179753].